Organism: Homo sapiens
Category: Drug Metabolism

## Summary
Clopidogrel, marketed as Plavix, is an antiplatelet drug that targets the P2Y12 receptor of platelets. Clopidogrel is taken orally as a prodrug, and must be metabolically activated before it can be effective. It first enters the liver and enters the endoplasmic reticulum where it is metabolized to form the active metabolite. First, it is catalyzed by cytochromes P450 2C19, 2B6 and 1A2 into 2-oxoclopidogrel. Secondly, it is processed by cytochromes P450 2B6, 2C9, 2C19, 3A4, 3A5, and serum paraoxonase/arylesterase 1 into the active metabolite of clopidogrel. The active metabolite of clopidogrel then enters the blood stream, where it binds irreversibly to the P2Y purinoreceptor 12 on the surface of platelet cells, preventing ADP from binding to and activating it. Clopidogrel prevents the activation of the Gi protein associated with the P2Y12 receptor from inactivating adenylate cyclase in the platelet, leading to a buildup of cAMP. This cAMP then activates calcium efflux pumps, preventing calcium buildup in the platelet, which would cause activation, and later, aggregation.

## Reactions
1. Transport: Clopidogrel => Clopidogrel
2. Clopidogrel [Extracellular Space] + Water [Intestine, Epithelial Cell] + Adenosine triphosphate [Intestine, Epithelial Cell] => Clopidogrel [Intestine, Epithelial Cell] + Adenosine diphosphate [Intestine, Epithelial Cell] + Phosphate [Intestine, Epithelial Cell]; enzyme: Multidrug resistance protein 1 (ABCB1) in Cell Membrane; EC 3.6.3.44
3. Transport: Clopidogrel [Cytosol] => Clopidogrel; transporter: Multidrug resistance protein 1 (ABCB1)
4. Water + Oxygen + Clopidogrel => Hydrogen peroxide + 2-Oxoclopidogrel; enzyme: Cytochrome P450 1A2 (CYP1A2), Cytochrome P450 2C19 (CYP2C19), Cytochrome P450 2B6 (CYP2B6); EC 1.14.14.1; in Endoplasmic Reticulum Membrane
5. 2-Oxoclopidogrel => Active Metabolite of Clopidogrel; enzyme: Serum paraoxonase/arylesterase 1 (PON1), Cytochrome P450 2B6 (CYP2B6), Cytochrome P450 2C9 (CYP2C9), Cytochrome P450 3A4 (CYP3A4), Cytochrome P450 2C19 (CYP2C19), Cytochrome P450 3A5 (CYP3A5); EC 1.14.13.-

## Regulation
Inhibition (-): Active Metabolite of Clopidogrel Inhibition of P2Y purinoceptor 12; Active Metabolite of Clopidogrel [Extracellular Space]; P2Y purinoceptor 12 (P2RY12)

## Linked pathways
Active Metabolite of Clopidogrel Inhibition of P2Y purinoceptor 12

## Proteins
Cytochrome P450 1A2 (CYP1A2, P05177); Cytochrome P450 3A4 (CYP3A4, P08684); Cytochrome P450 2B6 (CYP2B6, P20813); Cytochrome P450 3A5 (CYP3A5, P20815); P2Y purinoceptor 12 (P2RY12, Q9H244); Cytochrome P450 2C9 (CYP2C9, P11712); Cytochrome P450 2C19 (CYP2C19, P33261); Serum paraoxonase/arylesterase 1 (PON1, P27169); Multidrug resistance protein 1 (ABCB1, P08183)

## Metabolites
2-Oxoclopidogrel; Active Metabolite of Clopidogrel; Adenosine diphosphate; Adenosine triphosphate; Clopidogrel; Hydrogen peroxide; Oxygen; Phosphate; Water

## References
PMID 18520712, PMID 19106084, PMID 11196645, PMID 11104774, PMID 11502873, PMID 15618713, PMID 2876781, PMID 1967175, PMID 11470993, PMID 15190123, PMID 2573390, PMID 2827463, PMID 3697070

Pathway: Clopidogrel Metabolism Pathway (SMP0000610, PW000586)